CDX4 (Homo sapiens): relations recorded in Comparative Toxicogenomics Database
Pathway Commons computed the links between genes from records about chemicals. Many just mean that two genes share a chemical or a treatment in the cited papers.

CDX4 is affected by (+)-catechin [PMID 24763279]; CGP 52608 [PMID 28238834]; aflatoxin B1 [PMID 27153756]; arsenite(3-) [PMID 23974009]; belinostat [PMID 27188386]; benzo[a]pyrene [PMID 27901495]; bisphenol A [PMID 31601247]; carmustine [PMID 15980968]; fulvestrant [PMID 31601247]; nickel atom [PMID 14575637]; sodium arsenite [PMID 24570342]; trichostatin A [PMID 14575637, 15901671, 27188386].
CDX4 is in a complex with RORA.